Pathway: glycogen biosynthesis
Organism: Serratia proteamaculans (strain 568)

Class: Glycan biosynthesis

Member: Glycogen synthase, gene glgA (Spro_4644), UniProt A8GKU7, EC 2.4.1.21
  [(1->4)-alpha-D-glucosyl](n) + ADP-alpha-D-glucose = [(1->4)-alpha-D-glucosyl](n+1) + ADP + H(+) [RHEA:18189]
  Function: Synthesizes alpha-1,4-glucan chains using ADP-glucose.
  Evidence for the pathway: by sequence model
Member: 1,4-alpha-glucan branching enzyme GlgB, gene glgB (Spro_4647), UniProt A8GKV0, EC 2.4.1.18
  Transfers a segment of a (1->4)-alpha-D-glucan chain to a primary hydroxy group in a similar glucan chain.
  Evidence for the pathway: by sequence model
Member: Glucose-1-phosphate adenylyltransferase, gene glgC (Spro_4645), UniProt A8GKU8, EC 2.7.7.27
  alpha-D-glucose 1-phosphate + ATP + H(+) = ADP-alpha-D-glucose + diphosphate [RHEA:12120]
  Evidence for the pathway: by sequence model
